NPAS2-ARNTL
Signalling relations curated in SPIKE. Organism: Homo sapiens.
NPAS2 that regulates circadian rhythm and that is regulated by CO binding J Mol Med (2008) 86:267-279

- Complex with members: NPAS2, BMAL1
- Upstream: CO inhibits (-) NPAS2-ARNTL, acting on BMAL1 [Bilban 2008, PMID 18034222]